A human gene variant entry

Variations:
- translocation t(11;19)(q23;p13.3); COSF: 1959 1960 1805

Networks:
- Transcription (cancer) (nt06240)

Diseases:
- T-cell acute lymphoblastic leukemia (H00002)

Name of this variant: MLL-ENL fusion
KEGG variant 4297v2, Homo sapiens
Type: 
Gene: KMT2A  lysine methyltransferase 2A

References:
- Horstmann M et al. MLL/ENL fusion in congenital acute lymphoblastic leukemia with a unique t(11;18;19). Cancer Genet Cytogenet 88:103-9 (1996) PMID:8640717
- Fu JF et al. Analysis of acute leukemias with MLL/ENL fusion transcripts: identification of two novel breakpoints in ENL. Am J Clin Pathol 127:24-30 (2007) doi:10.1309/XKQLMPN81LGG3HDL
